Pathway figure: Diagram illustrating select connectivity of brain structures involved in the voluntary control of rodent behavior
Paper: Context, emotion, and the strategic pursuit of goals: interactions among multiple brain systems controlling motivated behavior. Aaron J. Gruber, et al. Front Behav Neurosci. 2012;6:50. PMC3411069, Figure 1

Caption: Diagram illustrating select connectivity of brain structures involved in the voluntary control of rodent behavior. Four regions of rodent striatum are indicated by labels and color; the color gradient approximates the gradient of afferent projections (Voorn et al., ). Corresponding color in the other structures represents general projection topography. Note that ventral hippocampus has direct projections outside of the hippocampal formation, whereas the dorsal hippocampus does not (see text). Tapered arrows indicate highly convergent input. Output of the striatum can proceed through two distinct pathways to reach the thalamus and other targets: a “direct” pathway that has a disinhibitory effect (+), and an indirect pathway that has an inhibitory effect (−). These pathways are innervated by separate populations of medium spiny neurons in the striatum that predominantly express D1 (direct) or D2 (indirect) dopamine receptors. Projections from dopamine neurons in the VTA and SNc are shown in red. The overarching organization is that of loops linking neocortex, basal ganglia, and thalamus. The table indicates some characteristic features of dissociated behavioral control systems, with color indicating corresponding brain structures. Abbreviations for the table: stimulus (S), context (C), affective outcome (Oa), response (R), specific outcome (O). Abbreviations for the main figure: DLS, dorsolateral striatum; DMS, dorsomedial striatum; VSc, core of the nucleus accumbens in ventral striatum; VSs, shell of the nucleus accumbens in ventral striatum; VTA, ventral tegmental area; SNc, substantia nigra pars compacta, SNr, substantia nigra pars reticulata, P, pallidum; STN, subthalamic nucleus; dH, dorsal hippocampus; vH, ventral hippocampus; ENT, entorhinal cortex; BLA, basolateral nucleus of the amygdala; CN, central nucleus of the amygdala. The following regions of neocortex are labeled: IL, infralimbic; PL, prelimbic; OF, orbitofrontal; CG, cingulate, PP, parietal; SMA, sensorimotor.
